Kinetic measurements of one enzymatic reaction
Homo sapiens: Methyltransferases (EC 2.1.1), PRMT6 (Q96LA8). Source: A kinetic study of human protein arginine N-methyltransferase 6 reveals a distributive mechanism (PMID 18263580).
  - forward direction; rate law Sequential ordered Bi Bi; recombinant; pH 8, 37 °C; concentration(WGGYSRGGYGGW) 2.5e-05 to 0.0003 M, Vmax 3e-08 ± 5e-09 mol s^-1 g^-1, concentration(unknown compound) 7.7e-07 M, kcat/Km(WGGYSRGGYGGW) 2.9 ± 0.9 M^-1 s^-1, kcat 0.0014 ± 0.0004 s^-1, concentration(S-Adenosyl-L-methionine) 5e-06 to 0.00015 M, Km(WGGYSRGGYGGW) 0.000501 ± 8.6e-05 M
  - forward direction; rate law Competitive product inhibition; recombinant; pH 8, 37 °C; concentration(unknown compound) 7.7e-07 M, concentration(WGGYSRGGYGGW) 7.5e-05 M, Ki(S-Adenosyl-L-homocysteine) 9e-07 M, concentration(S-Adenosyl-L-homocysteine) 0 to 1.5e-05 M, concentration(S-Adenosyl-L-methionine) 1e-05 to 5e-05 M

Reaction: S-Adenosyl-L-methionine + WGGYSRGGYGGW <-> S-Adenosyl-L-homocysteine + WGGYSR(omega-N-monomethylarginine)GGYGGW (SABIO-RK)